MNXR177723: RXN0-6369.c

Reaction: nitrite (MNXM107) + a ubiquinone (MNXM731778) + H2O (WATER) = a ubiquinol (MNXM732273) + nitrate (MNXM732398)
Not balanced or not checked.
Compounds:
- nitrite (MNXM107; chebi:16301), NO2, charge -1, SMILES O=N[O-]
- a ubiquinone (MNXM731778; metacycM:Ubiquinones), C14H17O4*, charge 0, SMILES [*]C/C(C)=C/CC1=C(C)C(=O)C(OC)=C(OC)C1=O
- H2O (WATER; mnx:WATER), H2O, charge 0, SMILES [H]O[H]
- a ubiquinol (MNXM732273; metacycM:Ubiquinols), C14H19O4*, charge 0, SMILES [*]C/C(C)=C/CC1=C(C)C(O)=C(OC)C(OC)=C1O
- nitrate (MNXM732398; chebi:17632), NO3, charge -1, SMILES O=[N+]([O-])[O-]
EC numbers: 1.7.5.1 (nitrate reductase (quinone)); 1.7.99.4 (Transferred entry: 1.7.1.1, 1.7.1.2, 1.7.1.3, 1.7.5.1, 1.7.7.2 and 1.9.6.1)

The same reaction in each source database:
- ModelSEED rxn26381 (RXN0-6369.c): H+ + Nitrate + Ubiquinols = H2O + Nitrite + Ubiquinones
- ModelSEED rxn26382 (RXN0-6369.p): H+ + Nitrate + Ubiquinols = H2O + Nitrite + Ubiquinones
